MNXR109530: diethanolamine ethanolamine-lyase (acetaldehyde-forming)

Reaction: H(+) + diethanolamine = ethanolamine + acetaldehyde
Mass and charge balanced.
Compounds:
- H(+) (MNXM1; mnx:PROTON), H, charge 1, SMILES [H+]
- diethanolamine (MNXM7301; chebi:28123), C4H11NO2, charge 0, SMILES OCCNCCO
- ethanolamine (MNXM218; chebi:57603), C2H8NO, charge 1, SMILES [NH3+]CCO
- acetaldehyde (MNXM75; chebi:15343), C2H4O, charge 0, SMILES CC=O
EC numbers: 4.3.3.-

The same reaction in each source database:
- KEGG R05381 (diethanolamine ethanolamine-lyase (acetaldehyde-forming)): Ethanolamine + Acetaldehyde <=> Diethanolamine
- ModelSEED rxn03682 (diethanolamine ethanolamine-lyase (acetaldehyde-forming); Diethanolamine Ethanolamine-lyase; R05381): Acetaldehyde + Aminoethanol = Diethanolamine
